Organism: Halothermothrix orenii (strain H 168 / OCM 544 / DSM 9562)

Sub-pathway: carbamoyl phosphate from L-arginine
Step 1 of 2: Arginine deiminase, gene arcA (Hore_06650), UniProt B8D2J5, EC 3.5.3.6
  L-arginine + H2O = L-citrulline + NH4(+) [RHEA:19597]
  Location: Cytoplasm
  Evidence for the pathway: by sequence model

Pathway: L-arginine degradation via ADI pathway (amino-acid degradation) in Halothermothrix orenii (strain H 168 / OCM 544 / DSM 9562).
